Pathway figure: Summary diagram of signaling pathway of this study
Paper: In Vitro Vascular-Protective Effects of a Tilapia By-Product Oligopeptide on Angiotensin II-Induced Hypertensive Endothelial Injury in HUVEC by Nrf2/NF-κB Pathways. Jiali Chen, et al. Mar Drugs. 2019 Jul;17(7):431. PMC6669485, F9
Candidate Homo sapiens genes, from OCR of the figure and alias matching: ATR, KEAP1, BAX
